Asb3 mouse PMID:39162488
GO-CAM causal activity model. Organism: Mus musculus.

Activities:
1. activity of Asb3 [PMID 39162488]
   is causally upstream of or within step 2 (response to carbohydrate) [PMID 39162488]

2. response to carbohydrate
   input: dextran sulfate [PMID 39162488]

3. activity of Asb3 [PMID 39162488]
   is causally upstream of or within inflammatory response [PMID 39162488]

4. activity of Asb3 [PMID 39162488]
   is causally upstream of or within step 5 (gene expression) [PMID 39162488]

5. gene expression
   occurs in: colon [PMID 39162488]

6. activity of Asb3 [PMID 39162488]
   is causally upstream of or within step 7 (protein phosphorylation) [PMID 39162488]

7. protein phosphorylation
   input: Nfkbia [PMID 39162488]
   occurs in: colon [PMID 39162488]

8. activity of Asb3 [PMID 39162488]
   is causally upstream of or within host-mediated modulation of intestinal microbiota composition [PMID 39162488]

9. activity of Asb3 [PMID 39162488]
   is causally upstream of or within step 10 (protein K48-linked ubiquitination) [PMID 39162488]

10. protein K48-linked ubiquitination
   input: Traf6 [PMID 39162488]
Other statements:
- Asb3
- Traf6
- molecular_function
- protein K48-linked ubiquitination

Gene products: Asb3, Nfkbia, Traf6